Left side:
- all-trans-3,4-didehydroretinol: CHEBI:132246; formula C20H28O, charge 0; SMILES CC1=C(/C=C/C(C)=C/C=C/C(C)=C/CO)C(C)(C)CC=C1
- NAD(+) [NAD(1−)]: CHEBI:57540; formula C21H26N7O14P2, charge -1; SMILES NC(=O)c1ccc[n+]([C@@H]2O[C@H](COP(=O)([O-])OP(=O)([O-])OC[C@H]3O[C@@H](n4cnc5c(N)ncnc54)[C@H](O)[C@@H]3O)[C@@H](O)[C@H]2O)c1
Right side:
- all-trans-3,4-didehydroretinal [all-trans-dehydroretinal]: CHEBI:28537; formula C20H26O, charge 0; SMILES CC1=C(/C=C/C(C)=C/C=C/C(C)=C/C=O)C(C)(C)CC=C1
- NADH [NADH(2−)]: CHEBI:57945; formula C21H27N7O14P2, charge -2; SMILES NC(=O)C1=CN([C@@H]2O[C@H](COP(=O)([O-])OP(=O)([O-])OC[C@H]3O[C@@H](n4cnc5c(N)ncnc54)[C@H](O)[C@@H]3O)[C@@H](O)[C@H]2O)C=CC1
- H(+) [hydron]: CHEBI:15378; formula H, charge 1; SMILES [H+]
Reaction SMILES (left to right): CC1=C(/C=C/C(C)=C/C=C/C(C)=C/CO)C(C)(C)CC=C1.NC(=O)C1=CC=C[N+]([C@@H]2O[C@H](COP(=O)([O-])OP(=O)([O-])OC[C@H]3O[C@@H](N4C=NC5=C4N=CN=C5N)[C@H](O)[C@@H]3O)[C@@H](O)[C@H]2O)=C1>>CC1=C(/C=C/C(C)=C/C=C/C(C)=C/C=O)C(C)(C)CC=C1.NC(=O)C1=CN([C@@H]2O[C@H](COP(=O)([O-])OP(=O)([O-])OC[C@H]3O[C@@H](N4C=NC5=C4N=CN=C5N)[C@H](O)[C@@H]3O)[C@@H](O)[C@H]2O)C=CC1.[H+]
Status: approved, chemically balanced.

Enzymes curated in Swiss-Prot (3 proteins, 3 organisms):
- Homo sapiens (Human): ADH7, All-trans-retinol dehydrogenase [NAD(+)] ADH7 (P40394; physiological direction left-to-right; experimental; PMID:15369820)
- Mus musculus (Mouse): Adh7, All-trans-retinol dehydrogenase [NAD(+)] ADH7 (Q64437; physiological direction left-to-right; by similarity)
- Rattus norvegicus (Rat): Adh7, All-trans-retinol dehydrogenase [NAD(+)] ADH7 (P41682; physiological direction left-to-right; by similarity)

Literature: PMID:15369820

These participants make up RHEA:55940: all-trans-3,4-didehydroretinol + NAD(+) = all-trans-3,4-didehydroretinal + NADH + H(+)
